DCS1 (SGD:S000004260)
GO-CAM causal activity model. Organism: Saccharomyces cerevisiae S288C.

Annotated activities:
- DCS1 has exoribonuclease activator activity [PMID 22570495]
- DCS1 has hydrolase activity, acting on acid anhydrides, in phosphorus-containing anhydrides [PMID 12198172]
- DCS1 acts in deadenylation-dependent decapping of nuclear-transcribed mRNA [PMID 12198172]
- DCS1 acts in nuclear-transcribed mRNA catabolic process, deadenylation-independent decay [PMID 16260594]
- DCS1 acts in cellular response to starvation [PMID 15240832]
Other statements:
- DCS1 (located in P-body) [PMID 16963086]
- DCS1 (located in cytoplasm) [PMID 14562095]
- DCS1 (located in mitochondrion) [PMID 14576278]
- DCS1 (located in nucleus) [PMID 14562095]